Defective Base Excision Repair Associated with OGG1

Organism: Homo sapiens
Source: Reactome R-HSA-9656249

OGG1 is the main DNA glycosylase responsible for removal of 8-oxoguanine (8oxoG), the most frequent type of oxidative DNA damage, from DNA and initiation of the base excision repair (Klungland et al. 1999, Minowa et al. 2000). A frequent OGG1 polymorphism increases the risk of breast and lung cancer in affected individuals, and inactivating mutations in OGG1 have been reported in various cancer types and in Alzheimer's disease. Ogg1 knockout mice are predisposed to cancer. For review, please refer to Boiteux et al. 2017.
References, PMID: 10725358, 27903453, 10557315

Part of: Diseases of Base Excision Repair
Child pathways:
- Defective OGG1 Substrate Binding
- Defective OGG1 Localization
- Defective OGG1 Substrate Processing

Members (sub-pathways included) (1): OGG1